Source: MetaCyc pathway diagram

Processes:
1. O2 + isethionate + A(H2) => 2 H2O + sulfoacetaldehyde + A
   catalysed by: isethionate dehydrogenase [plasma membrane] (needs or is activated by FAD [plasma membrane]) (inhibited by p-chloromercuribenzoate [plasma membrane], Hg2+ [plasma membrane], phenylhydrazine [plasma membrane], iodoacetate [plasma membrane], semicarbazide [plasma membrane])

The pathway described above is: isethionate degradation

Identifier: PWY-2601
